TRNA-queuosine biosynthesis in Xylella fastidiosa (strain 9a5c)

Class: tRNA modification

Member: S-adenosylmethionine:tRNA ribosyltransferase-isomerase, gene queA (XF_1314), UniProt Q9PDR5, EC 2.4.99.17
  7-aminomethyl-7-carbaguanosine(34) in tRNA + S-adenosyl-L-methionine = epoxyqueuosine(34) in tRNA + adenine + L-methionine + 2 H(+) [RHEA:32155]
  Location: Cytoplasm
  Function: Transfers and isomerizes the ribose moiety from AdoMet to the 7-aminomethyl group of 7-deazaguanine (preQ1-tRNA) to give epoxyqueuosine (oQ-tRNA).
  Evidence for the pathway: by sequence model
Member: NADPH-dependent 7-cyano-7-deazaguanine reductase, gene queF (XF_2383), UniProt Q9PAW2, EC 1.7.1.13
  7-aminomethyl-7-carbaguanine + 2 NADP(+) = 7-cyano-7-carbaguanine + 2 NADPH + 3 H(+) [RHEA:13409]
  Location: Cytoplasm
  Function: Catalyzes the NADPH-dependent reduction of 7-cyano-7-deazaguanine (preQ0) to 7-aminomethyl-7-deazaguanine (preQ1).
  Evidence for the pathway: by sequence model
Member: Queuine tRNA-ribosyltransferase, gene tgt (XF_0223), UniProt Q9PGS5, EC 2.4.2.29
  7-aminomethyl-7-carbaguanine + guanosine(34) in tRNA = 7-aminomethyl-7-carbaguanosine(34) in tRNA + guanine [RHEA:24104]
  Cofactors: Zn(2+)
  Function: Catalyzes the base-exchange of a guanine (G) residue with the queuine precursor 7-aminomethyl-7-deazaguanine (PreQ1) at position 34 (anticodon wobble position) in tRNAs with GU(N) anticodons (tRNA-Asp, -Asn, -His and -Tyr). Catalysis occurs through a double-displacement mechanism. The nucleophile active site attacks the C1' of nucleotide 34 to detach the guanine base from the RNA, forming a covalent enzyme-RNA intermediate. The proton acceptor active site deprotonates the incoming PreQ1, allowing a nucleophilic attack on the C1' of the ribose to form the product. After dissociation, two additional enzymatic reactions on the tRNA convert PreQ1 to queuine (Q), resulting in the hypermodified nucleoside queuosine (7-(((4,5-cis-dihydroxy-2-cyclopenten-1-yl)amino)methyl)-7-deazaguanosine).
  Evidence for the pathway: by sequence model
